DNM1P51 (Homo sapiens): relations recorded in Comparative Toxicogenomics Database

DNM1P51 is affected by 2,2',5,5'-tetrachlorobiphenyl [PMID 36804509].